Curated model of A. baumannii AYE (BioModels MODEL2406250007): Fatty acid metabolism       (hexadecenoic acid; c16:1)
Organism: Acinetobacter baumannii AYE
1 reaction and 24 genes.

reaction | equation | compartment | EC | gene rule | PMID
HEXEDECACID | ATP + 8 CoA + 7 FAD + Hexadecenoic acid + 7 NAD+ -> 8 Acetyl-CoA + AMP + 7 FADH2 + 7 NADH + Diphosphate | cytosol | - | ((ABAYE_RS13165 or ABAYE_RS18250) and ABAYE_RS06170 and (ABAYE_RS02695 or ABAYE_RS06455 or ABAYE_RS13170) and (ABAYE_RS07455 or ABAYE_RS12385 or ABAYE_RS17245) and (ABAYE_RS02955 or ABAYE_RS05085 or ABAYE_RS10550 or ABAYE_RS11580 or ABAYE_RS11650 or ABAYE_RS11685 or ABAYE_RS11945 or ABAYE_RS11950 or ABAYE_RS13155 or ABAYE_RS14225 or ABAYE_RS15890 or ABAYE_RS17245 or ABAYE_RS18685 or ABAYE_RS18690) and ABAYE_RS15425 and ABAYE_RS17250) or (ABAYE_RS15425 and (ABAYE_RS12385 or ABAYE_RS07455 or ABAYE_RS17245) and ABAYE_RS06170 and (ABAYE_RS13165 or ABAYE_RS18250) and (ABAYE_RS06455 or ABAYE_RS02695 or ABAYE_RS13170) and (ABAYE_RS18685 or ABAYE_RS15890 or ABAYE_RS13155 or ABAYE_RS11945 or ABAYE_RS11650 or ABAYE_RS10550 or ABAYE_RS02955 or ABAYE_RS05085 or ABAYE_RS11580 or ABAYE_RS11685 or ABAYE_RS11950 or ABAYE_RS14225 or ABAYE_RS17245 or ABAYE_RS18690) and ABAYE_RS17250) | -